cardiolipin tetradodecanoyl (cpd15425) in ModelSEED biochemistry

formula C57H108O17P2, charge -2, mass 1126.0

Synonyms: cardiolipin (tetradodecanoyl, n-C12:0)

BiGG clpn120

Formed in:
- 2 Phosphatidylglycerol didodecanoyl <=> Glycerol + cardiolipin tetradodecanoyl (rxn08226)
Consumed in:
- H2O + cardiolipin tetradodecanoyl <=> 1,2-didodecanoyl-sn-glycerol 3-phosphate + Phosphatidylglycerol didodecanoyl (rxn08219)